Organism: Mus musculus

Receptors in cell-cell communication lists:
Folr1 (Folate receptor alpha): listed by Yuzwa 2016

Ligand: Tymp
Protein name: Thymidine phosphorylase